3,5-Dibromo-4-hydroxybenzamide + H2O <=> 3,5-Dibromo-4-hydroxybenzoate + Ammonia
KEGG reaction R07782

[Equation]
3,5-Dibromo-4-hydroxybenzamide + H2O <=> 3,5-Dibromo-4-hydroxybenzoate + Ammonia

[Compounds]
  H2O (C00001, H2O)
  Ammonia (C00014, NH3)
  3,5-Dibromo-4-hydroxybenzoate (C03925, C7H4Br2O3)
  3,5-Dibromo-4-hydroxybenzamide (C16246, C7H5Br2NO2)

[Substrate-product pairs]
  3,5-Dibromo-4-hydroxybenzoate / 3,5-Dibromo-4-hydroxybenzamide (RC00100)

[Pathways]
  Fluorobenzoate degradation (map00364)
  Microbial metabolism in diverse environments (map01120)

[Enzymes]
  (EC 3.5.1.-)

[Comment]
  amidase
